Organism: Homo sapiens
Source: Membranome, side

Members (4):
PEX13, PEX14, PEX2, PEX3

Category: peroxisome lumenal side